Reaction: 100 1,2-diacyl-sn-glycerol 3-phosphate + 200 ACP = 38 Hexadecenoyl-ACP + 2 Octadecanoyl-ACP + 100 sn-glycerol 3-phosphate + 13 O-(S-hexadecanoylpantetheine-4'-phosphoryl)-L-serine residue + 25 Oleoyl-[acyl-carrier protein] + 3 heptadecanoyl-ACP (n-C17:0ACP) + 25 heptadecenoyl ACP (C17:1ACP) + 7 Iso-C13:0 ACP + 12 Iso-C14:0 ACP + 33 iso-C15:0 ACP + 15 Iso-C16:0 ACP + 13 Iso-C17:0 ACP + 2 pentadecanoyl-ACP (n-C15:0ACP) + 12 pentadecenoyl-ACP (C15:1ACP)
Not balanced or not checked.
Compounds:
- 1,2-diacyl-sn-glycerol 3-phosphate (MNXM1107828; seedM:cpd11422), C5H5O8P*2, charge -2, SMILES [*]C(=O)OCC(COP(=O)([O-])[O-])OC([*])=O
- ACP (MNXM740696; seedM:cpd11493)
- Hexadecenoyl-ACP (MNXM162372; seedM:cpd15239)
- Octadecanoyl-ACP (MNXM162484; seedM:cpd15268)
- sn-glycerol 3-phosphate (MNXM66; chebi:57597), C3H7O6P, charge -2, SMILES O=P([O-])([O-])OC[C@H](O)CO
- O-(S-hexadecanoylpantetheine-4'-phosphoryl)-L-serine residue (MNXM728537; chebi:78483), C30H55N3O9PS*2, charge -1, SMILES [*]N[C@@H](COP(=O)([O-])OCC(C)(C)[C@@H](O)C(=O)NCCC(=O)NCCSC(=O)CCCCCCCCCCCCCCC)C([*])=O
- Oleoyl-[acyl-carrier protein] (MNXM728703; keggC:C01203), C18H33OS*, charge 0, SMILES [*]SC(=O)CCCCCCC/C=C\CCCCCCCC
- heptadecanoyl-ACP (n-C17:0ACP) (MNXM8708; seedM:cpd17018)
- heptadecenoyl ACP (C17:1ACP) (MNXM8710; seedM:cpd17021)
- Iso-C13:0 ACP (MNXM8747; seedM:cpd17009)
- Iso-C14:0 ACP (MNXM8748; seedM:cpd17011)
- iso-C15:0 ACP (MNXM8750; seedM:cpd17012)
- Iso-C16:0 ACP (MNXM8752; seedM:cpd17013)
- Iso-C17:0 ACP (MNXM8754; seedM:cpd17007)
- pentadecanoyl-ACP (n-C15:0ACP) (MNXM8998; seedM:cpd17029)
- pentadecenoyl-ACP (C15:1ACP) (MNXM9000; seedM:cpd17031)

The same reaction in each source database:
- ModelSEED: Glycerol-3-phosphate + 0.25 Octadecenoyl-ACP + 0.38 Hexadecenoyl-ACP + 0.02 Octadecanoyl-ACP + 0.13 Palmitoyl-ACP + 0.13 Iso-C17:0 ACP + 0.07 Iso-C13:0 ACP + 0.12 Iso-C14:0 ACP + 0.33 iso-C15:0 ACP + 0.15 Iso-C16:0 ACP + 0.03 heptadecanoyl-ACP (n-C17:0ACP) + 0.25 heptadecenoyl ACP (C17:1ACP) + 0.02 pentadecanoyl-ACP (n-C15:0ACP) + 0.12 pentadecenoyl-ACP (C15:1ACP) = 1,2-diacyl-sn-glycerol 3-phosphate + 2 ACP

Names: Phosphatidic acid synthase (S. oneidensis); PASYN_SO_Aerobic

Source identifiers: ModelSEED rxn13736
MetaNetX MNXR144872
